tributyltin
Acanthochitona crinita, Comparative Toxicogenomics Database, MeSH C011559

Tributyltin results in increased activity of protein:
- RXR (PMID 30639747)

Interactions in context:
- tributyltin results in increased activity of [RAR protein binds to RXR protein] (PMID 30639747)

Effects on cell and tissue processes:
- [tributyltin results in increased activity of [RAR protein binds to RXR protein]] which results in increased negative regulation of DNA-templated transcription, in COS Cells (PMID 30639747)
- [tributyltin results in increased activity of RXR protein] which results in increased positive regulation of DNA-templated transcription, in COS Cells (PMID 30639747)
